Hydroperoxy-icosatetraenoates (cpd37234) in ModelSEED biochemistry

Synonyms: a hydroperoxy icosatetraenoate; an HpETE

MetaCyc Hydroperoxy-icosatetraenoates

Consumed in:
- Hydroperoxy-icosatetraenoates <=> Hydroxy-epoxy-icosatrienoates (rxn43622)
- Hydroperoxy-icosatetraenoates <=> H2O + Oxoicosatetraenoates (rxn45316)